KCNB1 (potassium voltage-gated channel subfamily B member 1)
Homo sapiens, PhosphoSitePlus regulatory sites

Protein type: Channel, cation; Channel, ligand-gated; Channel, potassium; Membrane protein, integral; Membrane protein, multi-pass
UniProt: Q14721

Modified sites with a known effect (4):
- Y128 phosphorylation: YWGIDEIyLESCCQA | domain BTB_2 | function: activity, induced; phosphorylation | process: apoptosis, altered; apoptosis, induced | note: induces phosphorylation of Kv2.1 at S800 | PMID 19622611; 26115091
- K149 sumoylation: EQMNEELkREAETLR | process: exocytosis, inhibited | note: controlled the occurrence of membrane fusion | PMID 31085831
- K474 sumoylation: KNGENMGkKDKVQDN | domain Kv2channel | process: exocytosis, inhibited | note: controlled the occurrence of membrane fusion | PMID 31085831
- S800 phosphorylation: EKNHFESsPLPTSPK | function: activity, induced; intracellular localization; phosphorylation | process: apoptosis, induced | note: induces phosphorylation at Y128 and membrane insertion of the channel; increased channel activity | PMID 19622611; 23857585; 26115091
